MAT2A (methionine adenosyltransferase II, alpha)
Signalling relations curated in SPIKE. Organism: Homo sapiens.

Interacts with: ARF6 (Y2H) [PMID 17145710]; ACTR6 (Y2H) [PMID 17145710, 17353931]; IKBKE (Y2H) [PMID 17145710, 17353931]; PRKAB1 (Y2H) [PMID 17145710, 17353931]; SAP18 (Y2H) [PMID 17145710, 17353931]; TRAF6 (Y2H) [PMID 17145710, 17353931]